Crizotinib
Rattus norvegicus, Comparative Toxicogenomics Database, MeSH D000077547

Effects on cell and tissue processes:
- Crizotinib results in increased activation of cysteine-type endopeptidase activity involved in apoptotic process, in Hepatocytes, Cells, Cultured (PMID 29655783)
- Crizotinib results in decreased ATP biosynthetic process, in Hepatocytes, Cells, Cultured (PMID 29655783)
- Crizotinib results in decreased dark adaptation, in Retina (PMID 25326243)
